3-acetyl-4-oxo-6,7-dihydro-12H indolo(2,3-a)quinolizine
Bos taurus, Comparative Toxicogenomics Database, MeSH C510252

Interactions in context:
- ALB protein binds to 3-acetyl-4-oxo-6,7-dihydro-12H indolo(2,3-a)quinolizine (PMID 15501571)
